xylitol degradation I (MetaCyc pathway; reactions matched in BKMS-react)

1. xylitol + NAD+ = D-xylulose + NADH + H+
   enzyme: L-xylulose reductase (EC 1.1.1.10) [Homo sapiens DCXR; Mus musculus Dcxr]; L-iditol 2-dehydrogenase (EC 1.1.1.14) [Homo sapiens SORD; Mus musculus Sord; Bacillus subtilis subsp. subtilis str. 168 gutB]; D-iditol 2-dehydrogenase (EC 1.1.1.15); D-arabinitol 2-dehydrogenase (EC 1.1.1.250); D-xylulose reductase (EC 1.1.1.9) [Homo sapiens SORD; Mus musculus Sord; Saccharomyces cerevisiae S288C SOR1, SOR2, XYL2; Arabidopsis thaliana SDH; Bacillus subtilis subsp. subtilis str. 168 gutB]; xylitol dehydrogenase (NAD+) (EC 1.1.1.B19)
   note: natural substrates
   ids: KEGG R01896,R05831; MetaCyc D-XYLULOSE-REDUCTASE-RXN,RXN-11825; SABIO-RK 1954,8244; BRENDA BR26053,BR49523
2. ATP + D-xylulose = ADP + D-xylulose 5-phosphate
   enzyme: ribulokinase (EC 2.7.1.16) [Escherichia coli K-12 araB; Bacillus subtilis subsp. subtilis str. 168 araB]; xylulokinase (EC 2.7.1.17) [Homo sapiens XYLB; Mus musculus Xylb; Saccharomyces cerevisiae S288C XKS1; Escherichia coli K-12 xylB; Arabidopsis thaliana XK2; Bacillus subtilis subsp. subtilis str. 168 xylB]
   note: natural substrates
   ids: KEGG R01639; MetaCyc XYLULOKIN-RXN; SABIO-RK 1779; BRENDA BR48062
Gene names in square brackets are Swiss-Prot proteins with that EC number.